Caption: Regulation of hepcidin by iron and inflammation. Hepcidin synthesis is transcriptionally regulated by iron through the BMP receptor complex and its Smad pathway (shades of blue) and by inflammation predominantly via the IL-6 receptor and its JAK-STAT3 pathway (green). Extracellular iron is sensed by transferrin receptors (TfR1 and TfR2) aided by HFE, which can associate with either TfR but is displaced from TfR1 when TfR1 binds diferric transferrin (HoloTf). When HoloTf concentrations are high, HFE is associated mostly with TfR2 and stabilizes it. HFE-TfR2 then potentiates BMP receptor signaling through an unknown mechanism. Stored hepatic intracellular iron increases the concentrations of BMP6 mRNA and presumably BMP6 protein in the liver thereby stimulating the BMP receptor, its Smad pathway, and hepcidin transcription.
Paper: Iron Metabolism: Interactions with Normal and Disordered Erythropoiesis. Tomas Ganz, et al. Cold Spring Harb Perspect Med. 2012 May;2(5):a011668. PMC3331689, F3
Pathway figure: Regulation of hepcidin by iron and inflammation
